MNXR155601: Diacylglycerol kinase(16:1(9Z)/18:3(9Z,12Z,15Z))

Reaction: 1,2-Diacyl-sn-glycerol(16:1(9Z)/18:3(9Z,12Z,15Z)) (MNXM1091526) + ATP (MNXM3) = 1-9-hexadecenoyl-2-9,12,15-octadecatrienoyl-sn-glycerol-3-phosphate (MNXM1093538) + ADP (MNXM40333)
Not balanced or not checked.
Compounds:
- 1,2-Diacyl-sn-glycerol(16:1(9Z)/18:3(9Z,12Z,15Z)) (MNXM1091526; biggM:12dgr1619Z183n3)
- ATP (MNXM3; chebi:30616), C10H12N5O13P3, charge -4, SMILES NC1=NC=NC2=C1N=CN2[C@@H]1O[C@H](COP(=O)([O-])OP(=O)([O-])OP(=O)([O-])[O-])[C@@H](O)[C@H]1O
- 1-9-hexadecenoyl-2-9,12,15-octadecatrienoyl-sn-glycerol-3-phosphate (MNXM1093538; biggM:pa1619Z183n3)
- ADP (MNXM40333; chebi:456216), C10H12N5O10P2, charge -3, SMILES NC1=NC=NC2=C1N=CN2[C@@H]1O[C@H](COP(=O)([O-])OP(=O)([O-])[O-])[C@@H](O)[C@H]1O

The same reaction in each source database:
- BiGG DAGK_HDE_ALNA_c (Diacylglycerol kinase(16:1(9Z)/18:3(9Z,12Z,15Z))): ADP C10H12N5O10P2 + H+ + 1-9-hexadecenoyl-2-9,12,15-octadecatrienoyl-sn-glycerol-3-phosphate = ATP C10H12N5O13P3 + 1,2-Diacyl-sn-glycerol(16:1(9Z)/18:3(9Z,12Z,15Z))
